MNXR135878: Lysophospholipase L2 (acyltransferase, 2-acyl-glycerophosphoglycerol, n-C18:0)

Reaction: sn-glycero-3-phospho-(1'-rac-glycerol) (MNXM1106891) + acyl phosphatidylglycerol octadecanoyl (MNXM148033) = 2-Acyl-sn-glycero-3-phosphoglycerol octadecanoyl (MNXM146501) + Phosphatidylglycerol dioctadecanoyl (MNXM737494)
Not balanced or not checked.
Compounds:
- sn-glycero-3-phospho-(1'-rac-glycerol) (MNXM1106891; chebi:84515), C6H14O8P, charge -1, SMILES O=P([O-])(OCC(O)CO)OC[C@H](O)CO
- acyl phosphatidylglycerol octadecanoyl (MNXM148033; seedM:cpd15407)
- 2-Acyl-sn-glycero-3-phosphoglycerol octadecanoyl (MNXM146501; seedM:cpd15348)
- Phosphatidylglycerol dioctadecanoyl (MNXM737494; seedM:cpd15540)

The same reaction in each source database:
- ModelSEED rxn08836 (Lysophospholipase L2 (acyltransferase, 2-acyl-glycerophosphoglycerol, n-C18:0); LPLIPAL2ATG180): 2-Acyl-sn-glycero-3-phosphoglycerol octadecanoyl + Phosphatidylglycerol dioctadecanoyl = Glycerophosphoglycerol + acyl phosphatidylglycerol octadecanoyl
